Organism: Actinobacillus succinogenes (strain ATCC 55618 / DSM 22257 / CCUG 43843 / 130Z)

Sub-pathway: ADP-L-glycero-beta-D-manno-heptose from D-glycero-beta-D-manno-heptose 7-phosphate
Step 1 of 4: Bifunctional protein HldE, gene hldE (Asuc_1343), UniProt A6VP06, EC 2.7.1.167, 2.7.7.70
  D-glycero-beta-D-manno-heptose 7-phosphate + ATP = D-glycero-beta-D-manno-heptose 1,7-bisphosphate + ADP + H(+) [RHEA:27473]
  D-glycero-beta-D-manno-heptose 1-phosphate + ATP + H(+) = ADP-D-glycero-beta-D-manno-heptose + diphosphate [RHEA:27465]
  Function: Catalyzes the phosphorylation of D-glycero-D-manno-heptose 7-phosphate at the C-1 position to selectively form D-glycero-beta-D-manno-heptose-1,7-bisphosphate.
  Function: Catalyzes the ADP transfer from ATP to D-glycero-beta-D-manno-heptose 1-phosphate, yielding ADP-D-glycero-beta-D-manno-heptose.
  Evidence for the pathway: by sequence model
Step 3 of 4: Bifunctional protein HldE, gene hldE (Asuc_1343), UniProt A6VP06, EC 2.7.1.167, 2.7.7.70
  D-glycero-beta-D-manno-heptose 7-phosphate + ATP = D-glycero-beta-D-manno-heptose 1,7-bisphosphate + ADP + H(+) [RHEA:27473]
  D-glycero-beta-D-manno-heptose 1-phosphate + ATP + H(+) = ADP-D-glycero-beta-D-manno-heptose + diphosphate [RHEA:27465]
  Evidence for the pathway: by sequence model
Step 4 of 4: ADP-L-glycero-D-manno-heptose-6-epimerase, gene hldD (Asuc_0401), UniProt A6VLD2, EC 5.1.3.20
  ADP-D-glycero-beta-D-manno-heptose = ADP-L-glycero-beta-D-manno-heptose [RHEA:17577]
  Cofactors: NADP(+)
  Evidence for the pathway: by sequence model

Pathway: ADP-L-glycero-beta-D-manno-heptose biosynthesis (nucleotide-sugar biosynthesis) in Actinobacillus succinogenes (strain ATCC 55618 / DSM 22257 / CCUG 43843 / 130Z).
